Reaction: L-Serine + 5,6,7,8-Tetrahydromethanopterin <-> H2O + Glycine + 5,10-Methylenetetrahydromethanopterin (SABIO-RK)
Pathways: Glycine, Serine and Threonine metabolism; Metabolic pathways; Methane metabolism; Microbial metabolism in diverse environments
KEGG Reaction: R09099